Pathway: glycine biosynthesis
Organism: Synechococcus sp. (strain JA-3-3Ab) (Cyanobacteria bacterium Yellowstone A-Prime)

Class: Amino-acid biosynthesis

Sub-pathway: glycine from L-serine
Step 1 of 1: Serine hydroxymethyltransferase, gene glyA (CYA_2015), UniProt Q2JT50, EC 2.1.2.1
  (6R)-5,10-methylene-5,6,7,8-tetrahydrofolate + glycine + H2O = (6S)-5,6,7,8-tetrahydrofolate + L-serine [RHEA:15481]
  Cofactors: pyridoxal 5'-phosphate
  Location: Cytoplasm
  Function: Catalyzes the reversible interconversion of serine and glycine with tetrahydrofolate (THF) serving as the one-carbon carrier. This reaction serves as the major source of one-carbon groups required for the biosynthesis of purines, thymidylate, methionine, and other important biomolecules. Also exhibits THF-independent aldolase activity toward beta-hydroxyamino acids, producing glycine and aldehydes, via a retro-aldol mechanism.
  Evidence for the pathway: by sequence model
